Ccm2l (MGI:MGI:2385159)
GO-CAM causal activity model. Organism: Mus musculus.

Annotated activities:
- Ccm2l acts causally upstream of or within negative regulation of protein binding [direct assay: PMID 22898778]
- Ccm2l acts causally upstream of or within wound healing [mutant phenotype: PMID 22898778]
- Ccm2l acts causally upstream of or within cardiac muscle tissue growth [genetic interaction: PMID 22898778]
- Ccm2l acts causally upstream of or within ventricular trabecula myocardium morphogenesis (results in morphogenesis of primitive ventricle) [genetic interaction: PMID 22898778]
- Ccm2l acts causally upstream of or within cardiac atrium morphogenesis (results in morphogenesis of heart atrium) [genetic interaction: PMID 22898778]
- Ccm2l acts causally upstream of or within positive regulation of fibroblast growth factor production (occurs in endocardial lining; input Fgf16) [genetic interaction: PMID 22898778]
- Ccm2l acts causally upstream of or within negative regulation of homotypic cell-cell adhesion (occurs in endothelial cell) [direct assay: PMID 22898778]
- Ccm2l acts causally upstream of or within positive regulation of fibroblast growth factor production (occurs in endocardial lining; input Fgf12) [genetic interaction: PMID 22898778]
- Ccm2l has protein binding; input Krit1 [physical interaction: PMID 22898778]
- Ccm2l has protein binding; input Heg1 [physical interaction: PMID 22898778]
Other statements:
- Ccm2l has no recorded location [no data found: GO_REF:0000015]